GM-CSF receptor complex
Homo sapiens, CORUM

Granulocyte-macrophage colony-stimulating factor (GM-CSF) is a pleiotropic cytokine that controls the production and function of blood cells. It is deregulated in clinical conditions such as rheumatoid arthritis and leukemia. Its receptors are heterodimers consisting of a ligand-specific alpha subunit and a beta subunit that is shared with the interleukin (IL)-3 and IL-5 receptors. JAK2 activation is a feature of GM-CSF receptor activation and plays a critical role in GM-CSF signaling. The structure of the GM-CSF receptor complex reveals a hexameric 2:2:2 assembly, consisting of two beta chains, two GMR alpha chains, and two GM-CSF molecules. The crystal lattice generates an unexpected dodecamer complex, an assembly consisting of two hexameric complexes related by a crystallographic two-fold axis. The dodecamer assembles in a head-to-head orientation. Functional studies reveal that dodecamer formation is required for receptor activation and signaling. This differs from the 2:1:1 stoichiometry (2 betac,1 GMRalpha,1 GM-CSF) (McClure et al., 2003). This is likely to be a result of differences in the total protein concentration at which the complex is formed as we observe a protein concentration-dependent shift in molecular weight and hence stoichiometry of GM-CSF receptor complex. The 2:1:1 complex probably represents a relatively stable intermediate in the assembly of higher-order 2:2:2 GM-CSFreceptor complexes.

Synonyms: CSF2-CSF2RA-CSF2RB ternary complex
Functions: cytokine receptor activity; granulocyte macrophage colony-stimulating factor receptor activity; response to cytokine; granulocyte colony-stimulating factor signaling pathway; positive regulation of receptor signaling pathway via JAK-STAT; response to granulocyte macrophage colony-stimulating factor
Disease: Abnormalities in GM-CSF production or receptor function have been implicated in multiple pathologies such as rheumatoid arthritis (Cook et al., 2001), juvenile myelomonocytic leukemia (Birnbaum et al., 2000), chronic myelomonocytic leukemia (Ramshaw et al., 2002), and alveolar proteinosis (Dirksen et al., 1998). Furthermore, the GM-CSF receptor may also be important in the pathogenesis of chronic myeloid leukemia and myeloproliferative diseases by propagating survival and proliferation signalspromoted by the abnormal expression of Bcr-Abl and JAK2 mutations, respectively (PMID:18692472).
Drugs: Sargramostim is a yeast-derived recombinant human granulocyte-macrophage colony stimulating factor (GM-CSF) that enhances neutrophil recovery and myeloid engraftment and is mainly used to treat neutropenia (PMID: 9377627). Binding of sargramostim to CSF2RA induces dimerization of CSF2RA with the CSF2RAB subunit of the receptor complex leading to activation of a Janus kinase (JAK2) (PMID: 9845514). Binding of sargramostim to CSF2RB is only indirect.
Cell line: erythroleukemic TF-1 cell line
Purification: x-ray crystallography
Reference: PMID 18692472

Subunits (3):
- CSF2RB (colony stimulating factor 2 receptor subunit beta): Cytokine receptor common subunit beta; 2 copies
- CSF2 (colony stimulating factor 2): Granulocyte-macrophage colony-stimulating factor; 2 copies
- CSF2RA (colony stimulating factor 2 receptor subunit alpha): Granulocyte-macrophage colony-stimulating factor receptor subunit alpha; 2 copies
